Rad54b (MGI:MGI:3605986)
Organism: Mus musculus
Type: Gene Ontology causal activity model

Annotated activities:
- Rad54b has DNA translocase activity [sequence orthology: PMID 16428451]
- Rad54b acts causally upstream of or within determination of adult lifespan [genetic interaction: PMID 19061978]
- Rad54b acts causally upstream of or within response to ionizing radiation [genetic interaction: PMID 19061978]
- Rad54b acts causally upstream of or within DNA damage response [mutant phenotype: PMID 16428451]
- Rad54b acts causally upstream of or within response to xenobiotic stimulus [mutant phenotype: PMID 16428451]
- Rad54b acts causally upstream of or within double-strand break repair via homologous recombination [genetic interaction: PMID 16428451]